Simplified diagram of the PI3K/AKT pathway
Current Research on the Control Mechanisms of Cell Survival and Proliferation as Potential Interaction Sites with Pentacyclic Triterpenoids in Ovarian Cancer. Arkadiusz Orchel, et al. Int J Mol Sci. 2025 Dec;26(23). PMC12691802, F6

Simplified diagram of the PI3K/AKT pathway. Activation of PI3K kinase first leads to the phosphorylation of PIP2 and then AKT. Activated AKT phosphorylates a broad spectrum of substrates, including p27, FOXO, and BAD, involved in cell cycle progression and apoptosis. Furthermore, it also stimulates mTORC1 signaling, which stimulates protein and lipid synthesis in cells. PI3K activity can be inhibited by the dephosphorylating action of PTEN. The arrow and line indicate a stimulating effect. The lines ending with perpendicular bars indicate an inhibition

Candidate Homo sapiens genes, from OCR of the figure and alias matching: PTEN, PDK1, BAD, FAS
